Automatic matches of the figure's words to Homo sapiens gene names (unchecked): WNT1, CTNNB1, LRP6, LRP5
Automatic matches of the figure's words to Mus musculus gene names (unchecked): Wnt1, Ctnnb1, Lrp6, Lrp5

Caption: Wingless-type MMTV integration site family 1 (WNT1) regulates bone formation in several ways. In the canonical pathway, WNT1 binding to a membrane dual receptor complex LRP5/6-Frizzle favors β-catenin release from a degradation complex and its migration to the nucleus where it regulates the expression of genes involved in osteoblasts differentiation and activity [].Recently, a WNT1 stimulatory effect on bone formation, independent from LRP5 and mediated by WNT1 regulation on the mammalian target of rapamycin (mTOR) receptor, has been hypothesized (gray shade). The WNT1/mTORC1 complex activates protein synthesis through the phosphorylation of the ribosomal protein S6. Question mark refer to the presence of still unknown factors in the pathway.Following bone morphogenetic protein (BMP) association with the BMP receptor (BMPR) on osteoblast membrane, FAM46A binds to the receptor regulated SMAD (R-SMAD), stabilizing it and avoiding its degradation. Then, FAM46A, R-SMAD, and Co-SMAD form a complex that migrates to the nucleus and regulates gene expression activating, among others, the transcription of the BMP target genes [].
Paper: Bone biology: insights from osteogenesis imperfecta and related rare fragility syndromes. Roberta Besio, et al. FEBS J. ;286(15):3033-3056. PMC7384889, F4
Pathway figure: Bone biology: insights from osteogenesis imperfecta and related rare fragility syndromes
